MNXR150386: amino-acid,NADPH:oxygen oxidoreductase (N-hydroxylating, decarboxylating)

Reaction: CO2 (MNXM13) + 2 NADP(+) (MNXM5) + Aldoxime (MNXM728812) + 3 H2O (WATER) = 2 O2 (MNXM735438) + Amino acid (MNXM735848) + 2 NADPH (MNXM738702)
Not balanced or not checked.
Compounds:
- CO2 (MNXM13; chebi:16526), CO2, charge 0, SMILES O=C=O
- NADP(+) (MNXM5; chebi:58349), C21H25N7O17P3, charge -3, SMILES NC(=O)C1=CC=C[N+]([C@@H]2O[C@H](COP(=O)([O-])OP(=O)([O-])OC[C@H]3O[C@@H](N4C=NC5=C4N=CN=C5N)[C@H](OP(=O)([O-])[O-])[C@@H]3O)[C@@H](O)[C@H]2O)=C1
- Aldoxime (MNXM728812; seedM:cpd01729), CH3NO*, charge 1, SMILES [*]/C([H])=[N+](\[H])O[H]
- H2O (WATER; mnx:WATER), H2O, charge 0, SMILES [H]O[H]
- O2 (MNXM735438; chebi:15379), O2, charge 0, SMILES O=O
- Amino acid (MNXM735848; seedM:cpd11612), C2H4NO2*, charge 0, SMILES [*]C([NH3+])C(=O)[O-]
- NADPH (MNXM738702; chebi:57783), C21H26N7O17P3, charge -4, SMILES NC(=O)C1=CN([C@@H]2O[C@H](COP(=O)([O-])OP(=O)([O-])OC[C@H]3O[C@@H](N4C=NC5=C4N=CN=C5N)[C@H](OP(=O)([O-])[O-])[C@@H]3O)[C@@H](O)[C@H]2O)C=CC1
EC numbers: 1.14.13.-

The same reaction in each source database:
- ModelSEED rxn14155 (amino-acid,NADPH:oxygen oxidoreductase (N-hydroxylating, decarboxylating); R08684; amino-acid,NADPH:oxygen oxidoreductase (N-hydroxylating,decarboxylating)): 2 NADPH + 2 O2 + 2 H+ + Amino acid = 3 H2O + 2 NADP + CO2 + Aldoxime
